Kinetic measurements of one enzymatic reaction
Lactobacillus plantarum: hydroxycyclohexanecarboxylate dehydrogenase (EC 1.1.1.166). Source: A new nicotinamide-adenine dinucleotide-dependent hydroaromatic dehydrogenase of Lactobacillus plantarum and its role in formation of (minus)t-3,t-4-dihydroxycyclohexane-c-1-carboxylate (PMID 4375976).
  forward direction; pH 10, 25 °C; Km(NAD+) 0.00034 M, Km((+-)t-3,t-4-Dihydroxycyclohexane-c-1-carboxylate) 0.00155 M, concentration(NAD+) 0.00125 M, concentration((+-)t-3,t-4-Dihydroxycyclohexane-c-1-carboxylate) 0.0125 M

Reaction: NAD+ + (+-)t-3,t-4-Dihydroxycyclohexane-c-1-carboxylate <-> NADH + H+ + 4-Hydroxy-3-oxocyclohexane-c-1-carboxylate (SABIO-RK)